HAA1 regulon (part 1 of 3)
Saccharomyces cerevisiae S288c, YEASTRACT+

Systematic name: YPR008W
Product: Haa1p
Targets: 5309 genes: 13 with DNA binding evidence, 5308 with expression evidence, 12 with both
Sign: positive means that the factor raises the gene's expression

DNA footprinting (direct evidence; Keller 2001, PMID 11504737). Strain CM66J. Condition: Cells grown in SC medium before induction of pGAL1-HAA1 with 2% galactose. Genes positively regulated (5):
PHM8, TPO2, YGP1, TDA6, YRO2

DNA footprinting (direct evidence; Keller 2001, PMID 11504737). Strain CM66J. Condition: Cells grown to log phase in SC medium. Genes positively regulated (5):
PHM8, TPO2, YGP1, TDA6, YRO2

DNA footprinting (direct evidence; Keller 2001, PMID 11504737). Strain CM66J. Condition: Cells grown to early log phase in medium containing 10 microM CuSO4 or 100 microM BCS before induction of pGAL1-HAA1 with 2% galactose. Genes positively regulated (1):
TPO2

DNA footprinting (direct evidence; Keller 2001, PMID 11504737). Strain CM66J. Condition: Expression of Haa1(1-124)/VP16 fusion induced in cells growing in medium containing 100 microM CuSO4 or 100 microM BCS with 2% galactose. Genes positively regulated (1):
TPO2

Chip-on-chip (direct evidence; Lee 2002, PMID 12399584). Strain S288c. Condition: YPD medium; mid-log phase. Genes bound (3):
YNR068C, HFI1, SEC16

TF Selected Reaction Monitoring (SRM) assay (direct evidence; Mirzaei 2013, PMID 23388641). Strain S288c. Condition: CSM medium; mid-log phase. Genes bound (2):
ARO9, FLO11

RT-PCR - wt vs mutant promoter sequence (direct evidence; Sakihama 2015, PMID 25282639). Strain S288c. Condition: acetic acid. Genes positively regulated (4):
YPC1, TOS3, TPO2, YGP1

RT-PCR - wt vs mutant promoter sequence (direct evidence; Baek 2016, PMID 26596574). Strain S288c. Condition: Control. Genes positively regulated (2):
TPO2, TDA6

ChIP (direct evidence; Kim 2019, PMID 30476185). Strain S288c. Condition: Weak acid stress. Genes bound (2):
TPO2, TDA6

ChIP (direct evidence; PMID 38047643). Strain 288C. Condition: YNB medium. Genes bound (1):
GAT1

ChIP (direct evidence; PMID 38047643). Strain 288C. Condition: YNB medium + Eaf3 over-expression. Genes bound (1):
GAT1

Microarray analysis - WT vs TF Deletion (indirect evidence; Keller 2001, PMID 11504737). Strain CM66J. Condition: Cells cultured in complete synthetic medium were used in the microarray experiments. Cells were either incubated in 100 µmbathocuproine sulfonate or 100 µm CuSO4 for 30 or 60 min prior to cell harvest. Genes positively regulated (9):
PHM8, COM2, TPO2, YLR297W, YGP1, GRE1, TPO3, TDA6, YRO2

Microarray analysis - wt vs TF mutant (indirect evidence; Becerra 2002, PMID 11929514). Strain aGH1. Condition: Cells grown in complete medium with 0.5% glucose in aerobic conditions. Genes positively regulated (4):
OM45, ATP11, ODC1, AGC1

Western blot - wt vs TF mutant (indirect evidence; Aranda 2004, PMID 15066780). Strain S288c. Condition: 1 g/L acetaldehyde (1H). Genes positively regulated (4):
TPO2, TPO3, TDA6, YRO2

Western blot - wt vs TF mutant (indirect evidence; Fernandes 2005, PMID 16176797). Strain S288c. Condition: 20 mM propionic acid (45 min). Genes positively regulated (8):
COM2, TPO2, NRE1, YLR297W, YGP1, TPO3, TDA6, YRO2

lacZ - wt vs TF mutant (indirect evidence; Fernandes 2005, PMID 16176797). Strain S288c. Condition: 60 mM acetic acid; MM4 pH 4.0. Genes positively regulated (1):
TPO3

lacZ - wt vs TF mutant (indirect evidence; Fernandes 2005, PMID 16176797). Strain S288c. Condition: 0.9 mM benzoic acid; MM4 pH 4.0. Genes positively regulated (1):
TPO3

Northern blot - wt vs TF mutant (indirect evidence; Simões 2006, PMID 16980434). Strain BY4741. Condition: Exposure to 0.9 mM benzoic acid for 1 hour. Genes positively regulated (1):
SPI1

Northern blot - wt vs TF mutant (indirect evidence; Simões 2006, PMID 16980434). Strain BY4741. Condition: Exposure to 60 mM acetic acid for 1 hour. Genes positively regulated (1):
SPI1

Microarray analysis - wt vs TF mutant (indirect evidence; Reimand 2010, PMID 20385592). Strain S288c. Condition: YPD medium; mid-log phase. Genes positively regulated (3):
YML009C-A, YDR034C-D, YGR161C-D

RT-PCR - wt vs TF mutant (indirect evidence; Mira 2010, PMID 20955010). Strain BY4741. Condition: Cells cultivated for 30 min in MM4 growth medium (pH 4.0) supplemented with 50 mM acetic acid. Genes positively regulated (5):
HSP30, TPO2, MSN4, HRK1, PDR12

Microarray analysis - wt vs TF mutant (indirect evidence; Mira 2010, PMID 20955010). Strain BY4741. Condition: Cells cultivated in MM4 growth medium (pH 4.0). Genes positively regulated (11):
HSP30, STP4, HSP42, SSA4, PUT1, ATG2, DIG1, COQ1, YRO2, HSP26, YJL136W-A

Microarray analysis - wt vs TF mutant (indirect evidence; Mira 2010, PMID 20955010). Strain BY4741. Condition: Cells cultivated in MM4 growth medium (pH 4.0). Genes negatively regulated (15):
RPL41A, TIM9, YGL088W, YGL072C, COS8, EPT1, YIR043C, YIP3, YNR064C, PDR12, SNR3, SNR41, SNR62, SNR71, SNR9

lacZ - wt vs TF mutant (indirect evidence; Mira 2011, PMID 21586585). Strain BY4741. Condition: Cells cultivated for 8 hours in MM4 growth medium (pH 4.0) supplemented with 60 mM acetic acid. Genes positively regulated (1):
TPO3

RT-PCR - wt vs TF overexpression (altered promoter sequence) (indirect evidence; Tanaka 2012, PMID 22961896). Strain S288c. Condition: logarithmically growing cells. Genes positively regulated (4):
TPO2, YGP1, TPO3, YRO2

RT-PCR - wt vs TF overexpression (indirect evidence; Sugiyama 2014, PMID 24682296). Strain BY4741. Condition: Strains incubated in YPD medium containing 4% lactic acid (pH 2.8) for 30 min. Genes positively regulated (3):
SPI1, GPG1, YGP1

lacZ - wt vs TF mutant (indirect evidence; Natkańska 2017, PMID 27984092). Strain S288c. Condition: 2 h to 7% ethanol (2H). Genes negatively regulated (1):
HSP31

lacZ - wt vs TF mutant (indirect evidence; Natkańska 2017, PMID 27984092). Strain S288c. Condition: 0.1 mM cumene-OOH (2H). Genes negatively regulated (1):
HSP31

lacZ - wt vs TF mutant (indirect evidence; Natkańska 2017, PMID 27984092). Strain S288c. Condition: 37 °C thermal stress (2H). Genes negatively regulated (1):
HSP31

lacZ - wt vs TF mutant (indirect evidence; Natkańska 2017, PMID 27984092). Strain S288c. Condition: 1.5 M NaCl (2H). Genes positively regulated (1):
HSP31

lacZ - wt vs TF mutant (indirect evidence; Natkańska 2017, PMID 27984092). Strain S288c. Condition: 0.3% acetic acid (2H). Genes positively regulated (1):
HSP31

RT-PCR - wt vs TF mutant (indirect evidence; Swinnen 2017, PMID 28068993). Strain S288c. Condition: Growth in synthetic medium + 50 mM acetic acid (pH 4.5). Genes positively regulated (4):
TPO2, YGP1, TPO3, YRO2

RT-PCR - wt vs TF mutant (indirect evidence; Palma 2017, PMID 28086780). Strain S288c. Condition: log-phase growth; MM4 pH 4.0. Genes positively regulated (1):
YGP1

RT-PCR - wt vs TF mutant (indirect evidence; Palma 2017, PMID 28086780). Strain S288c. Condition: 60 mM acetic acid (1H). Genes positively regulated (1):
YGP1

RT-PCR - wt vs TF mutant (indirect evidence; Palma 2017, PMID 28086780). Strain S288c. Condition: 60 mM acetic acid (2H). Genes positively regulated (1):
YGP1

RT-PCR - wt vs TF mutant (indirect evidence; Henriques 2017, PMID 28428821). Strain S288c. Condition: 30 mM formic acid (30 min). Genes positively regulated (5):
SUR2, COM2, SAP30, HRK1, TPO3

RT-PCR - wt vs TF mutant (indirect evidence; Henriques 2017, PMID 28428821). Strain S288c. Condition: log-phase growth; MM4 pH 4.0. Genes negatively regulated (1):
SAP30

lacZ - wt vs TF mutant (indirect evidence; Collins 2017, PMID 28432100). Strain S288c. Condition: log-phase growth; MM4 pH 4.0. Genes positively regulated (2):
TPO2, YRO2

lacZ - wt vs TF mutant (indirect evidence; Collins 2017, PMID 28432100). Strain S288c. Condition: 60 mM acetic acid (6 generations). Genes positively regulated (2):
TPO2, YRO2

RT-PCR - wt vs TF mutant (indirect evidence; Kim 2019, PMID 30476185). Strain S288c. Condition: 30 mM acetic acid (30 min). Genes positively regulated (3):
TPO2, PDR12, TDA6

RT-PCR - wt vs TF mutant (indirect evidence; Kim 2019, PMID 30476185). Strain S288c. Condition: 300 mM lactic acid (30 min). Genes positively regulated (1):
TPO2

RT-PCR - wt vs TF mutant (indirect evidence; Kim 2019, PMID 30476185). Strain S288c. Condition: 20 mM propionic acid (30 min). Genes positively regulated (1):
TPO2

RT-PCR - wt vs TF mutant (indirect evidence; Kim 2019, PMID 30476185). Strain S288c. Condition: 10 mM sorbic acid (30 min). Genes positively regulated (1):
TPO2

RT-PCR - wt vs TF mutant (indirect evidence; Kim 2019, PMID 30476185). Strain S288c. Condition: 2 mM benzoic acid (30 min). Genes positively regulated (1):
TPO2

lacZ - wt vs TF mutant (indirect evidence; Simpson-Lavy 2019, PMID 31019232). Strain S288c. Condition: 2% ethanol (3H). Genes negatively regulated (1):
ADH2

lacZ - wt vs TF mutant (indirect evidence; Simpson-Lavy 2019, PMID 31019232). Strain S288c. Condition: 2% acetate (3H). Genes negatively regulated (1):
ADH2

lacZ - wt vs TF mutant (indirect evidence; Simpson-Lavy 2019, PMID 31019232). Strain S288c. Condition: 2% ethanol (3H). Genes positively regulated (1):
YRO2

lacZ - wt vs TF mutant (indirect evidence; Simpson-Lavy 2019, PMID 31019232). Strain S288c. Condition: 2% acetate (3H). Genes positively regulated (1):
YRO2

Beta-gal - wt vs TF mutant (indirect evidence; PMID 40816512). Strain BY4743. Condition: YPD medium. Genes negatively regulated (1):
CMK2

Beta-gal - wt vs TF mutant (indirect evidence; PMID 40816512). Strain BY4743. Condition: YPD medium + 0.2M CaCl2 (calcium stress). Genes positively regulated (1):
CMK2

Microarray analysis - WT vs TF Deletion (indirect evidence; Reimand 2010, PMID 20385592). Strain BY4741; S288C; R1158. Condition: Standard YPD conditions Dataset ewxtracted from The Longhorn Array Database (LAD). Transcription factor gene deletion. Genes negatively regulated (197):
YBR090C, YBR178W, OM14, FYV5, YCL042W, GLK1, RPS14A, GYP7, RPL41A, RPP1B, HNT1, RPS16B, RPP1A, YET3, COX9, RPS29B, CPP3, RPS13, TPS2, TVP15, MRPL1, YDR133C, CCW22, YDR154C, HSP42,
SDH4, HTA1, PMP3, PHM6, ATP5, TIM11, RPP2B, YDR417C, RPL37B, GRX2, SNA2, QCR7, HYP2, ERG28, HMF1, RGI1, VTC1, YER079W, YER158C, GSY1, IGD1, OST5, RPS26A, YGL188C, COX4,
RPL30, STF2, MSP1, ACB1, SPT4, YGR064W, CTT1, FHN1, ECL1, YGR164W, YGR182C, QCR9, YCH1, TRX2, SOL4, AIM17, RPL14B, QCR10, RTC3, SPL2, SPS100, NIT1, COA1, RPL40A, AIM19,
MMF1, PIG2, APQ12, QCR8, SNA3, IRC9, VPS55, ANB1, CYC1, RPA12, TMH11, RPL43B, SOD1, TIM8, EAP1, ACP1, RCN1, NNR2, SDH3, YKL131W, CWP2, YET1, TMA19, GPX1, RPL14A,
RPS21A, PAM17, VPS501, RPL40B, HSP104, POM33, COX17, TRX1, EMA19, CCW12, YLR140W, SMD3, RPS31, TFS1, YLR184W, NCW2, SYM1, YLR252W, YLR257W, GSY2, RPS28B, RPS30A, ATP14, UBC12, TMA10,
ORM2, ATG33, RPS22B, COX8, DIF1, COX14, MSC1, SEC65, TSL1, YML084W, ATP18, MRPL39, SPO20, RCH1, YET2, ISF1, YMR084W, PGM2, SPC24, REC114, GAD1, COX7, URA10, GOR1, NNR1,
RPL42A, FPR1, TOM7, RPL16B, POR1, COX5A, YNL043C, RSM19, YOL131W, IZH4, PHM7, ATP19, DDR2, RRT8, IRC10, YOL014W, TOM6, RPL33B, RDL1, YOR289W, ATP15, RPL36B, YPL247C, RPL1A, SAR1,
RTC6, YPL142C, MGR2, YPL088W, GRX5, ATP20, YOP1, RPL43A, YPR044C, YPR053C, YAL045C, PAU7, UIP3, TEL1, RPL23A, PRX1, UBP14, NRG2, ECM8, PRY1, NET1, ECM19

Microarray analysis - WT vs TF Deletion (indirect evidence; Reimand 2010, PMID 20385592). Strain BY4741; S288C; R1158. Condition: Standard YPD conditions Dataset ewxtracted from The Longhorn Array Database (LAD). Transcription factor gene deletion. Genes positively regulated (385):
GRS1, MAK5, VAC17, YCR049C, ARE1, YCR050C, ABP1, CDC39, GCS1, COP1, NAT1, SNQ2, PDC2, YDR112W, TRM1, KIN1, YCF1, SWI5, ARG82, SND1, UME6, GCD6, YDR222W, LYS4, SEC26,
EXG2, AKR1, HEL2, TLD1, RNH202, CFT1, GIC2, SWA2, YDR341C, SVF1, DXO1, HEH2, HAT2, RAD23, GCD11, TPA1, VHR2, TMN3, OXA1, YFL068W, EMP47, YFR006W, CDC14, GUS1, TAF6,
NSA1, ARC1, AFT1, MCY1, KSS1, BUD9, DBF2, VAS1, YGR117C, TPO2, ADE3, APL6, YRF1-3, YHL050C, ERG11, ARG4, PUT2, MSC7, NCP1, PCL5, TOM71, SET1, YCK1, CRP1, SKG6,
PRP8, UTP9, SCH9, YHR219W, UBP7, ASG1, KTR7, TIM44, BAR1, DSN1, MTC1, GZF3, RBH2, TAH11, KCH1, YJR128W, NMD5, BAT2, FRE2, SAC1, LOS1, FAT3, RAD27, STB6, NUP100,
TFA1, TRM2, OAF3, DPS1, DRS1, IZH3, ADE16, MLO50, MNL2, FRS1, PET309, RGR1, EMP70, ARP6, KIN2, CHA4, ICT1, APC2, DIP2, ACE2, YLR152C, TOS4, MDL1, ATG26, MMR1,
ECM22, LCB5, MCM5, YSH1, BUD6, MMS22, SFH1, NMA1, GAS2, BUD8, DCR2, SMC6, IKI3, REH1, VPS33, SPP382, MAG2, CNA1, SST2, PDP3, YRF1-4, YRF1-5, ALO1, AMD1, SRC1,
NDC1, SPT5, VRL1, CDC5, CLU1, SOK2, HOF1, ARP9, MSN2, AEP1, UBX4, MOT3, NAM7, ILV2, MYO5, STO1, RRB1, SIP5, FDO1, EAR1, SPT21, HSC82, GCV2, GYL1, DML1,
EFR3, SKY1, ERG8, TAF7, RRP5, PEP5, RNA1, FAA4, FCP1, ATR2, NGL2, DSS1, HAS1, YMR290W-A, PSE1, NIP1, YRF1-6, RPD3, EMW1, SKP2, CLA4, MID1, SEC21, PDR17, FOL1,
RTC4, CRS1, SLA2, KEX2, SQS1, POP1, RAP1, SRP1, RHO5, KRE33, FAR11, SPC98, NMA111, YNL120C, DCP2, DMA2, MET4, MKT1, MKS1, FKH2, SFB2, BDP1, BCL1, FAP1, PRP2,
SEC12, ABZ1, DBP6, YNR065C, AAD15, CTR9, PFK27, ALR1, TRM13, HRP1, MCH4, PAP2, WSC3, NDJ1, ITR2, WRS1, HMI1, RFC4, MSH2, MDM20, YOL075C, HST1, RTG1, RIB2, YOL057W,
THI20, GAL11, NOP12, LAG2, DIS3, PLB3, TOP1, RRP6, PET127, BUB3, EXO1, HIR2, CKB2, WHI2, STD1, RAT1, ETT1, NOB1, ASE1, MSA1, SGO1, UFE1, PTC5, RTC5, SPP2,
DCI1, BFR1, NOC2, RFC1, MKK1, ABP140, SEC63, TRE2, GCD1, RRG7, MCH5, SNU66, GNT1, LDB19, FRT1, MYO2, SCD5, MIP1, MRS2, TEA1, TYE7, YOR345C, MSC6, GDS1, PRT1,
MRS6, NDD1, ATF1, YRF1-7, CUB1, CLN2, HSP82, CET1, NEW1, AFT2, NAB3, RTT10, YPL182C, TRE1, NIP100, CDC60, PRP46, NOP53, FRK1, TFB2, BEM3, PEX25, SYH1, NOG1, ELP3,
BRO1, SEN54, GCR1, YTA6, RGL1, TIM50, PDR12, LGE1, VPS16, YPL044C, NOP4, SSN3, SVL3, TRM44, MET12, SWI1, PDH1, HAA1, YME1, NTO1, ARP7, GLN1, SEC8, URN1, KRE6,
RFA1, YBL113C, PIN4, YPK3, YBR075W, LAS21, GYP6, YDR098C-A, YDR170W-A, YDR210C-C, YDR210W-A, YDR316W-A, YDR365W-B, YGR038C-A, YAR010C, YLR035C-A, YLR157C-A, YNL054W-A, YOL103W-B, YOR142W-A, YOR192C-A, YOR343W-B, YOR343W-A, YPL257W-B, YBL101W-A,
YCL020W, YDR261W-A, YFL002W-B, YGR161W-A, YGR161W-B, YHR214C-C, YJR029W, YLR410W-B, YOR192C-B, YPR158W-B

Microarray analysis - wt vs TF mutant (indirect evidence; Mira 2010, PMID 20955010). Strain BY4741. Condition: Cells cultivated for 30 min in MM4 growth medium (pH 4.0) supplemented with 50 mM acetic acid. Genes positively regulated (65):
SSE2, YPC1, HSP30, STP4, NRG1, YDR222W, MTH1, SUR2, PHM8, GPP2, COM2, SPI1, YER188W, PDE1, DSD1, TOS3, PCL10, GPG1, STF2, SCM4, FMP48, TPO2, RIE1, QCR10, INM1,
NRE1, YJR096W, MSN4, YKR075C, YLR297W, YLR326W, TMA10, CIS1, GRX8, STP3, ADI1, ICY1, SAP30, PDR16, PPN2, NNR1, YGP1, FKH2, EFM6, EGO4, PFK27, RGS2, SYC1, HRK1, EEB1,
YPL071C, MUK1, PDR12, SKS1, CIP1, YPR127W, TPO3, TDA6, CUR1, KTD1, DFP2, ATG8, ECM13, YRO2, HSP26

RNA-seq analysis - TF Over-expression vs WT (indirect evidence; PMID 35643525). Strain s6. Condition: Strains sequentially activated on 2% YPD agar, aerobically propagated in 5% YPD, and 0.5 g DCW cells were inoculated into 10% YPDX medium (10 g/L yeast extract, 20 g/L peptone, 60 g/L glucose, and 40 g/L xylose, pH 5) for incubation at 35 °C with agitation in a 300-mL conical flask, with supplementation of acetic acid (2.4 g/L) and furfural (1.9 g/L) for 7 h. Transcription factor gene overexpression. Genes positively regulated (1753):
NHP6B, YBR090C, TIM12, YBR096W, VPS15, YMC2, VID24, SND3, AIM3, CMD1, ALG1, YSA1, MUD1, MRPL36, YBR138C, ADH5, RTC2, APD1, RPB5, IFA38, YSY6, ARL1, TYR1, SSE2, UMP1,
SMP1, YPC1, AIM4, PGI1, COS111, YBR209W, ATG12, PYC2, PCS60, DAD3, ABD1, AAG1, ERT1, YBR242W, GPX2, DUT1, SRB6, TRS20, RIB5, POP4, SHG1, MIC12, SHM1, MRPL37, BIT2,
EFM2, CHK1, DPB3, MRPL27, BSD2, PHO89, MAL33, MAL31, MAL32, COS2, KRR1, MIC10, PEX34, KAR4, GRX1, MXR2, RRP7, FUS1, HBN1, LEU2, DCC1, ILV6, YCL002C, RER1, MRPL32,
CIT2, RVS161, ADY2, PGK1, SRD1, PET18, MAK31, HTL1, HSP30, YCR023C, PMP1, RIM1, RBK1, PHO87, MATALPHA2, YCR043C, ACL1, YIH1, SSK22, FUB1, AHC2, TRX3, YCR090C, OCA4, HMRA2,
YCR099C, EMA35, YCR101C, COS7, YDL241W, GUD1, AIM6, PHO13, GYP7, OST4, SHS1, DTD1, RRI1, SHR3, UGA4, MGT1, RPL35A, RPL41A, PCL9, YDL177C, GID12, DLD1, UGX2, SFA1, FAP7,
CDC36, SAS10, RPN5, SCM3, ARF2, RDI1, RPL41B, SRF1, STF1, YDL129W, VCX1, EXP1, CYK3, IWR1, YDL114W, TMA17, PHO2, NSE4, QRI7, SNU23, SRP14, UBX3, YDL085C-A, RPP1A, MDH3,
YET3, CBS1, COX9, IDP1, PEX19, UBC9, RAD59, YDL057W, LHP1, STP4, SIT4, FAD1, MTF2, PRP11, SIR2, PRM7, BSC1, PRP9, ERP3, CDC7, TSC13, YDL012C, APC11, PTC1, YRB1,
RAD57, MAF1, RAD61, DAD1, ATG31, RAD28, MIX14, ENA1, RSM10, NRG1, BAP3, TPI1, DET1, CDC34, PST1, TGL2, UBC5, YDR061W, RRG1, OCA6, DOS2, PAA1, PPH3, SHU2, PET100,
VPS41, STN1, RRP8, RRP1, SLU7, UBC13, GRX3, TMS1, TMN2, TRS85, FOB1, YDR114C, MRX14, APC4, DPB4, ARO1, FIN1, RGP1, RUB1, MTQ2, KGD2, RPA14, HOM2, NBP2, CWC15,
TAF10, CDC37, ARG82, UBC1, CSN9, NVJ3, SAS4, PLP1, RVB1, MSS116, CAB5, SPC19, RAV2, COQ4, YDR209C, TCP1, UPC2, HTB1, HTA1, ADK1, PRP42, FMN1, AMD2, YDR248C, YDR249C,
MET32, CTA1, RKM4, YAP6, EXG2, PEX10, CIA1, GLO2, YDR274C, PMP3, RNH202, RRP45, PHM6, ZIP1, MGP12, NSE3, RTT103, DPL1, SUR2, PRO1, GPI11, CPR5, SRB7, TFB1, IPK1,
OMS1, HIM1, MCM21, TIM11, SKP1, MRX8, MRPS28, FCF1, HXT3, PAL1, SPC110, CNL1, SEM1, CDC40, XRS2, FRQ1, PHO92, LSM6, SDH6, COI1, NKP1, MUS81, CIN10, IAT4, NCB2,
HPT1, URH1, DIT1, RRP17, YDR415C, SYF1, SNX41, RPN9, TIF35, GPI17, THI74, DOT1, APT2, SSN2, YDR444W, RPS17B, UTP6, RMT2, TLG1, SDC1, PRP3, JIP4, SNM1, CWC21, RIB3,
RSM28, RPL37B, EMI1, GRX2, SLF1, QCR7, KRE28, HSP31, STL1, IRC4, YDR541C, YEL073C, DLD3, DSF1, AVT2, PCM1, POL5, VMA8, GLY1, IES6, CYC7, BUD16, RIP1, URA3, TIM9,
PMP2, UBC8, YEA6, GIM4, NOP16, FMP52, YND1, NUG1, PAC2, NTF2, YER010C, PRE1, FAA2, SPC25, ISC1, SBH2, CHO1, SMB1, CHZ1, EDC2, PHM8, KRE29, MXR1, SPO73, CAJ1,
ISD11, RSM18, HIS1, FCY21, GPP2, VHR2, TDA2, VTC1, YOS1, ILV1, IES5, RAD51, UBP9, PRS2, UBC6, SSA4, RTT105, MAM1, GLE2, LSM4, YER121W, NSA2, COM2, RPS26B, PMD1,
GLC7, YER134C, YER137C, RTR1, EMP65, MAG1, DDI1, SPT15, SPI1, YER158C, BUR6, GCG1, PAB1, DNF1, BCK2, ADK2, RAD3, GRX4, FMP10, FAU1, YER186C, YER187W, COS4, DDI3, AGP3,
AQY3, DAK2, ZNF1, FMP32, SEC53, CAF16, GYP8, BST1, AUA1, WWM1, SEC4, MSH4, LOC1, RPN11, FAR7, CMK1, ROG3, PES4, HIS2, ULI1, ECO1, MET10, RPL29, CNN1, BNA6,
KGD4, IRC7, COS12, ADH4, HXK2, RMR1, ZIP2, PDE1, RAI1, TAD1, EMC4, OST5, COG1, BOL2, MIG2, ARO8, EMP24, DSD1, COX13, COX4, TOS3, ROK1, CUP2, YRB30, SUT1,
YIP5, YGL159W, PEX14, RPL1B, PCL10, CEG1, MON1, NAB2, GPG1, YGL118C, NSA1, YGL108C, USE1, SRM1, TOS8, NBP35, LIF1, YGL088W, MMS2, MPC1, KXD1, DBP3, RPB9, MNP1, DUO1,
PKP2, ERV14, TYW3, ALG13, DST1, PNC1, CGR1, ERG4, LEU1, PMA1, BRP1, COG7, ERG26, EFM5, STF2, YGR016W, YGR017W, YGR018C, UGA1, VMA7, MTL1, THG1, YGR026W, RPS25A, ERV1,
POP6, RPL26B, YGR035C, MTE1, NQM1, TAM41, UFD1, SCM4, FMP48, MUP1, LST7, PEF1, SPT4, VHT1, GID10, ENV11, UPF3, SMD1, PRP38, MRPL25, RPL11B, PDC6, DRN1, RRP46, TEL2,
PCP1, VMA21, VOA1, ASN2, YGR126W, YGR127W, SYF2, PHB1, LSB1, TPO2, CBF2, SKN1, NAT2, GPC1, CCM1, GTO1, MTR3, GTR2, QCR9, CRH1, PDX1, MVB12, CIR1, TRX2, RSM27,
GPI1, MRPL9, PET54, BNS1, NAS6, YHB1, MIC26, YGR237C, MPC3, BRF1, CPD1, RIE1, NOP19, ENO1, MTM1, TNA1, BUD32, SAY1, FOL2, HUA1, EFG1, RTT102, RNH70, CAB4, SCW4,
BGL2, UPA1, IMA1, MAL12, COS6, COS8, ECM34, YHL042W, MUP3, RPL8A, YHL026C, SNF6, AIM17, OPI1, YHL017W, RPS20, YLF2, OTU2, PRS3, ETP1, YHL008C, QCR10, VPS29, YHI9, SLT2,
ERC1, YHR033W, VMA10, NCP1, DOG2, DOG1, INM1, COX6, CIC1, CUP1-1, CUP1-2, FYV4, VMA22, SSF1, NOP10, SAE3, LRP1, RTC3, RPF1, YNG2, HXT4, AHT1, HXT1, HXT5, TRR2,
YHR112C, ORC6, LSM12, FUR1, YHR131C, IGO2, NSG1, SPL2, YHR138C, SPS100, YHR139C-A, YHR140W, RPC10, MRPL6, IMP3, SPO16, LIN1, REC104, PEX18, MPC2, SOL3, DNA2, THP2, DBP8, NMD3,
OYE2, SVP26, CTF8, SET5, BAT1, CRG1, YHR210C, YHR214W, SUC2, POT1, UBP7, ESL1, MCM10, RPL40A, REV7, TPM2, RRT14, POG1, QDR2, RPI1, RHO3, PRM5, HIS5, COX5B, HPM1,
SHQ1, DPH1, FMC1, FYV10, BMT5, LYS12, RSM25, SEC28, PCI8, MAM33, YIL067C, YRB2, YIL060W, YIL059C, RGI2, GPP1, SYG1, PIG2, APQ12, ULP2, EMA17, EMC5, HIS6, SNL1, URM1,
NAS2, BET1, SGN1, IST3, STS1, MET28, INA22, YVH1, DAL4, DAL2, LYS1, NRE1, IMA5, HXT8, YJL213W, NCE101, PRP21, MBB1, RPL39, MNN5, GON7, PFD1, RFA3, CPS1, TOH1,
QCR8, HAL5, JJJ2, HSP150, CIS3, FAR1, SSY5, FBP26, SNA3, RPA34, YUR1, LCB3, AIM23, PBS2, NIT2, LSM1, NCA3, MDV1, PRM10, PAM16, GSM1, GSH1, CHS6, MRPL49, APS3,
TPH3, CCT3, MAD3, RPC17, CTK2, COX16, PRE3, MPP10, MHO1, TDH2, CAL4, PEX39, ILV3, LSM8, MDE1, BNA1, CPR7, UTR1, ISY1, HIT1, CDC8, APS2, YAE1, RFC2, BNA2,
EAF6, TMH11, EMC2, IME1, YJR096W, JJJ3, YUH1, AIM25, SOD1, CPA2, PXP2, NNF1, XPT1, TIM8, IPA1, MGM101, DAN1, PGU1, YJR154W, AAD10, COS5, COS9, SRY1, URA1, DOA1,
YKT6, PXA2, LOT5, STE3, TPO5, SNU114, EBP2, MRPL38, TPK3, PIR1, PIR3, KDX1, ELF1, RPS27A, GPM1, DBR1, LTV1, RCI50, RMA1, SHE2, PMU1, SRP21, OAC1, UTP11, CWP2,
CWP1, MIF2, SMY1, PSG1, AAN1, OSI1, YNK1, YKL063C, FBA1, TOA2, TMA19, MDM35, CSE4, DCW1, PRI2, PHD1, NFU1, YKL033W-A, MAE1, MAK11, MFI2, ARC19, CCE1, SFT1, MRP17,
DID4, MET14, ECM9, HEL1, NTR2, RQT4, RPC37, GCN3, DID2, SHB17, UIP5, PLN1, KTR2, LAS1, CCP1, BET3, DRE2, YKR075C, RPF2, DAD2, MRPL20, OMA1, SRL3, RPL40B, SKG1,
SIR1, MHT1, MMP1, GTT2, YLL056C, YCT1, YLL054C, COF1, PRP19, IRC19, HSP104, HIF1, BPT1, EMC6, SOF1, COX17, ORC3, CMS1, NSE1, PAM18, TEN1, YLR012C, GAT3, BRE2, PML1,
MEU1, POM34, YEH2, IRC25, SDO1, IZH3, RPL15A, SMF3, COX12, RIC1, AFB1, TRX1, PDC1, MLO50, EMA19, FCF2, NRS1, OSW2, SND2, SPC3, FYV7, RPL10, EMP46, SRL2, ARP6,
ALT1, XDJ1, SUL2, NYV1, GIS3, HRT3, MIM2, REA1, REX3, AHP1, CCW12, YPS1, YPS3, YLR122C, SLX4, TIS11, RKM5, PUT1, ACF2, RMP1, SPE4, SMD3, PCD1, YLR162W, MAS1,
SEC10, RPS31, APS1, SAM1, UPS1, NCW2, YKE2, RSA3, CDC42, BNA5, EST1, LIP2, GPN3, MAP1, SSP120, NDL1, YLR257W, VPS63, YPT6, TMA7, RPS28B, BOP2, CMG1, SMD2, PUT7,
ECI1, RPS30A, COQ11, SEC72, YLR297W, YHC1, EXG1, HRI1, YLR302C, MET17, CDA1, IMH1, ATG39, MRPL15, CWC24, RPL38, YLR326W, TMA10, NMA1, REC102, RPS25B, SGD1, FKS1, RPL26A, CIS1,
ORM2, ILV5, VPS38, GRX8, STP3, SMC6, RPS29A, COX8, RPL31B, CTR3, PUN1, VPS36, CDC73, RPN13, ATG17, SPP382, IMD3, TSR2, CAR2, LSM3, RPS1A, ECM7, VMA6, FPR4, YLR456W,
COS3, YML131W, PGA3, PHO84, YML119W, YML108W, PML39, URA5, TAF13, GIM5, RPM2, YML082W, ATP18, DUS1, BET5, DAK1, ERV41, RPS1B, MFT1, SML1, SPC2, AIM32, CGI121, APT1, OST6,
TAF11, ERV25, RAD33, MRPL39, PLB1, ADI1, HXT2, BUD22, SOK2, SPO20, FMS1, CSI1, TAP42, IMP2, SUB1, ARA2, MCM1, IOC4, FAR3, SEN15, AVO2, NAT4, VPS20, VBA1, YMR090W,
SNO1, SNZ1, YMR099C, YMR103C, YPK2, SPG4, MED11, FOL3, NCW1, EPO1, SAS2, JLP2, GID8, GAT2, CIN4, NDE1, IMP1, AIM36, MRPS8, EAR1, DDR48, MMT1, FPY1, CTL1, YMR181C,
RGM1, RTP1, MRPS17, SPG5, MRPL24, ICY1, VTI1, RAD14, PFK2, DML1, CEF1, GAS3, UBP8, MTF1, TRI1, RNT1, ZRC1, COA6, FAA4, HOR7, GFD1, COX7, TIF11, SAP30, CUE1,
TMA23, RRN9, SCS7, RCE1, AEP2, RIT1, YKU70, MRPL33, GOT1, JNM1, DYN3, ADE4, ATM1, ADH2, SCW10, FKS3, GAS1, GLC8, DIA1, YMR316C-A, FET4, SNO4, PAU19, COS1, DDI2,
AAD14, FIG4, LEM3, KRE1, BXI1, POP3, HCH1, MET2, IST1, PDR17, LTO1, ATX1, DSL1, GIS2, SUI1, CSL4, PDR16, JJJ1, CNM67, ADE12, PPN2, PEX17, MRX7, YNL208W, RIO2,
RTT106, SLZ1, YNL195C, CHS1, DUG3, YNL190W, KAR1, RPS3, MRPL22, IBD2, YGP1, IGO1, CUZ1, GIM3, RPC31, PGA2, LSM7, AAH1, FPR1, FYV6, MRP35, RPC19, NOP15, YAF9, MIC27,
TOP2, SNN1, END3, SWS2, MLF3, TOM7, FKH2, RPL9B, YNL058C, OCA2, MSG5, COX5A, YIP3, NCE103, SIW14, HHT2, HHF2, CRZ1, EFM6, FAP1, RCM1, HDA1, YNL019C, PYP1, IDP3,
PET8, DOM34, ATO2, SWM2, YNR014W, RCF2, ATP23, MPP6, PPG1, HUB1, EGO4, ARC35, MRX15, LYS9, BIO4, BIO3, MNT4, YNR061C, YNR065C, YNR071C, MAN2, PAU6, PAU20, YOL159C-A, CSS3,
ZPS1, DCP1, PEX11, ARG8, CDC33, PFK27, HRT1, ALR1, VPS68, RPL25, TRM13, RRI2, PTH4, ZEO1, INO4, NDJ1, ITR2, TPT1, WRS1, MHF1, ADH1, REX4, AVO1, ATP19, SDH5,
MET22, AIM39, DDR2, RRT8, LDS2, PEX15, NTG2, NGL1, SMC5, MSE1, OPI10, GAS5, MDM38, TSR4, CMK2, YOL014W, RCL1, COQ10, IZH2, TSR3, TIR4, ERP4, PET127, YOR019W, HSP10,
SFM1, CIN5, PEP12, CKB2, GLO4, IRC23, TOM6, RSB1, ETT1, TMC1, NOB1, YOR062C, RPL3, NRT1, YOR072W, UFE1, ATX2, DIA2, VPS21, ARF3, OST2, PIN2, YOR105W, VAM3, RGS2,
YOR111W, TRS33, PFY1, CAT5, IAH1, ORT1, YOR131C, BAG7, SPP2, MRPL23, PDR5, SLP1, SME1, GET4, SWT1, RPS28A, MED4, MPC54, GAC1, SYC1, DCI1, RPS30B, SER1, IES4, PEX27,
SLK19, LIP5, MRM1, HIS3, NPT1, RPB10, SAS5, AIM41, RUD3, RCN2, ODC2, DSC3, RPB8, ISU2, MGE1, MET7, ESA1, APC5, TMA16, NAT5, OSW1, CDC31, RPN8, TPO4, CAF20,
RFM1, YOR283W, RDL1, RDL2, RRP36, UAF30, MBF1, CPA1, BIL1, RRG7, MCH5, SLY41, SNU66, FAA1, HSH49, SNC2, VMA4, TEA1, YOR338W, TYE7, SNX3, RPS12, MRS6, ALD4, GDH1,
ATF1, FRE3, FIT3, FRE5, YOR385W, HSP32, SAM3, SAM4, PLC1, ACM1, YPL264C, GAL4, SRP68, CIN2, YAR1, SUI3, VMA11, SSO1, FAS2, YPL229W, ALG5, GRE1, FLC1, RPL1A, LEA1,
NIP7, IPL1, YIG1, CSM4, RSA1, CTI6, CUP9, TRE1, SPT14, DAP1, ATG5, PPT2, PXA1, NOP53, FRK1, ISU1, SPO19, TBF1, RNY1, TFB2, YPL113C, DPC25, INA17, EEB1, RLM1,
YDC1, RPS9A, YTA6, YPL071C, MUK1, HTC1, RGL1, VPS28, CWC27, ALD6, MFM1, GRX5, SUR1, LCL1, KTR6, OAZ1, ARL3, SGF11, NOP4, SRL4, SKS1, ULP1, CIP1, TAF3, SNF8,
HAT1, YPR003C, AIM45, HAL1, HAA1, DSS4, ATP20, CCL1, NTO1, TIP41, TIF5, MCM16, JID1, FCY1, LTP1, TKL1, OPY2, YPR078C, SUA7, SRP54, RDS3, YPR099C, MRPL51, SNT309, RPL11A,
YTH1, GLD1, RPC40, DBF20, PIS1, ALE2, HOB2, CTR1, YLH47, YPR127W, RPS23B, SPN1, MSS18, TAZ1, KAR3, RRP15, YPR147C, TPO3, TDA6, KRE6, RHO1, MRP2, MET16, BET2, HDA3,
AOS1, RPO26, MLC2, SGE1, SNR81, SNR82, SNR86, OLI1, BDH2, ECM1, OAF1, CYC3, CDC19, YAL037W, FUN19, SAW1, MAK16, ATS1, NTG1, SPO7, SEN34, PAU7, YAR064W, YAR066W, YAR068W,
MIX23, ECM21, BNA4, MRX3, MRP21, ATG8, AST1, PRS4, CMC2, PTH2, PTC3, YBL055C, TOD6, SEC17, MOH1, RRT1, ECM13, FUI1, ERD2, MRPL16, YBL036C, YBL029C-A, YBL028C, LSM2, POP8,
LAA2, HTB2, ECM15, NTH2, RER2, GPI18, RCR1, UGA2, HHF1, HHT1, YBR013C, GRX7, POA1, EDS1, HMT1, PDX3, CSG2, FAT1, FMP23, REG2, YBR053C, YRO2, MRX18, TSC3, TRM7,
YBR062C, YBR071W, HSP26, RDH54, TEC1, YBR085C-A, RFC5, ARG3, TRL1, IML2, PSF2, ARG2, TDH1, UBX6, AIM22, IRC18, BET4, MAD2, YCL012C, YCR024C-B, EGO2, MHF2, SNR19, RDN25-2, SNR17B,
LYS20, YDR524C-B, YER053C-A, ITS2-1, SNR17A, TLC1, YGR027W-A, RUF5-2, SUF10, SNR11, RDN5-6, RDN58-2, CMI7, DPI8, MCO6, LLP1, YKL096C-B, SNR14, YKL068W-A, YLR156C-A, RDN37-2, LYS21, TAR1, HSK3, YLR154C-G,
YLR157C-A, RRT15, YLR227W-A, YLR256W-A, NME1, YSF3, CMC4, YMR315W-A, SNR10, YNL277W-A, KSH1, YOR011W-A, MCO10, SNR13, ITS1-1, YOR376W-A, COA2, LSR1, SPO24, YPR158W-A, SNR128, MNC1, SNR30, SNR31, SNR33,
SNR34, SNR35, SNR37, SNR4, SNR42, SNR45, SNR5, SNR51, SNR66, SNR67, SNR7-L, SNR7-S, SNR70, SNR73, SNR9, SUP53, SUS1, YGR161W-C, YGR174W-A, YHR213W-B, YML045W-A, YMR051C, YNCB0016W, YNCJ0013C, YNCN0008C,
YNCE0018W, YNCD0031C, YNCF0004C, YNCB0015W, YNCB0006W, YNCP0016W, YNCG0037W, RPR1, SCR1, YBL100W-C, ADF1, YDR524W-C, COX26, WIP1, MEO1, YCL048W-A, CMI8, DPC13, YLR146W-A, YPR145C-A, YPR170W-B, YNCL0039W, RDN58-1, RUF5-1, RDN5-3,
RDN25-1, YHR054C-B, YHR052C-B

RNA-seq analysis - TF Over-expression vs WT (indirect evidence; PMID 35643525). Strain s6. Condition: Strains sequentially activated on 2% YPD agar, aerobically propagated in 5% YPD, and 0.5 g DCW cells were inoculated into 10% YPDX medium (10 g/L yeast extract, 20 g/L peptone, 60 g/L glucose, and 40 g/L xylose, pH 5) for incubation at 35 °C with agitation in a 300-mL conical flask for 7 h. Transcription factor gene deletion. Genes positively regulated (1201):
TIM12, RXT2, VPS15, MMS4, FES1, EXO84, SIF2, YMC2, VID24, AIM3, ALG1, LYS2, ATG42, IRA1, RPB5, SLI15, SSE2, NPL4, ECM31, FZO1, SMP1, AIM4, PGI1, DER1, COS111,
DUR12, MET8, YBP1, YBR220C, PCS60, MCX1, SLX1, SWC5, ABD1, AAG1, ERT1, RIB5, POP4, PHO89, MAL31, MAL32, COS2, VAC17, MRC1, PEX34, ATG22, HIS4, AGP1, LEU2, DCC1,
ILV6, RER1, CIT2, RVS161, ADY2, POL4, CWH43, PMP1, NPP1, BPH1, RBK1, PHO87, ATG15, CDC39, OCA4, YCR099C, EMA35, YCR101C, MPH2, THI13, GUD1, PHO13, GYP7, MFG1, SHS1,
UGA4, MGT1, GGC1, YDL177C, GID12, DLD1, SFA1, CMR1, SAS10, ATG9, RGT2, VCX1, PCL2, SNA4, CYK3, IWR1, PHO2, NSE4, BDF2, PEX19, RAD59, USO1, STP4, SIR2, NAT1,
PRM7, BSC1, PUS9, SLM3, RPN4, CDC7, YDL012C, YRB1, MAF1, TRP1, GAL3, SNQ2, REG1, YDR029W, RAD28, KRS1, RSM10, NRG1, HEM13, BAP3, DET1, PST1, YDR061W, DOS2, PPH3,
RRP8, VTC5, MSH6, TRS85, ARO1, RGP1, RUB1, MTQ2, DOP1, RPA14, YDR157W, HOM2, NBP2, CWC15, HSP42, CSN9, SAS4, CDC1, COQ4, YDR209C, TCP1, UPC2, ADR1, RAD9, HTB1,
RTN1, YDR239C, AMD2, PRP28, YDR248C, PAM1, MET32, RMD5, CTA1, HSP78, YAP6, EXG2, CIA1, CCC2, GLO2, YDR274C, MTH1, RRP45, RTT103, HRQ1, SSD1, DPL1, SUR2, SRB7, GIC2,
OMS1, MRPS28, SVF1, PAL1, SPC110, MUS81, SXM1, HPT1, URH1, PDR15, RRP17, SYF1, HKR1, ARO80, SNX41, NPL3, APT2, SSN2, TOM1, RMT2, PKH3, TLG1, SDC1, PRP3, JIP4,
SNM1, PEX29, PHO8, VPS72, IZH1, SAM2, LPP1, HSP31, IRC4, DLD3, POL5, GLY1, IES6, UTR2, CYC7, MCM3, BUD16, PMP2, EDC3, GCN4, NOP16, NUG1, TIR1, BIM1, ZRG8,
EDC2, PHM8, MXR1, ACA1, CAJ1, PIC2, FCY2, FCY21, FCY22, CEM1, VHR2, ARG56, SER3, UTP7, ILV1, MET6, IES5, RAD51, UBP9, PRS2, UBC6, SSA4, RTT105, COM2, PMD1,
DDI1, BEM2, YER158C, SPT2, RAD4, PAB1, DNF1, BCK2, RAD3, TOG1, YER186C, YER187W, DDI3, AGP3, AQY3, DAK2, ALR2, SWP82, CAF16, GAT1, MDJ1, IES1, AUA1, WWM1, VTC2,
MSH4, CMK1, FAB1, ROG3, PES4, PTR3, MET10, ERJ5, BNA6, IRC7, COS12, PAU11, HXK2, RMR1, RTF1, VID30, SKI8, MIG2, POX1, KEX1, DSD1, COX13, STR3, MND1, ATG1,
TOS3, BUD13, XRN1, ROK1, YRB30, RAD54, SUT1, RCK1, INO80, HUL5, SNT2, CEG1, GPG1, NSA1, SRM1, TOS8, VPS45, PAN2, NUP145, NBP35, LIF1, YGL088W, SCY1, DBP3, PYC1,
DUO1, OLE1, TIF4632, YGL039W, MIG1, CWH41, TRP5, ERG4, PMA1, SEC9, MCY1, YGR017W, POP6, YGR035C, NQM1, TAM41, SCM4, MUP1, LST7, PEF1, ERG25, ADE6, VHT1, GID10, ROM1,
UPF3, TOM20, RRP46, ASK10, TEL2, MDR1, SPT6, YGR126W, YGR127W, SYF2, LSB1, TPO2, CBF2, VPS62, BTN2, ECL1, CYS4, RTS3, GTR2, ERG1, UBR1, TFG1, PDX1, YGR210C, ZPR1,
CCH1, MRPL9, PET54, PHO81, YHB1, SDA1, BRF1, RIE1, ENO1, TNA1, YGR266W, SLH1, EFG1, TAF1, RTT102, RNH70, SCW4, BIO2, IMA1, MAL12, PAU13, ECM34, YHL042W, EFM1, MUP3,
RPL8A, YHL026C, YHL017W, OTU2, YAP3, YHL008C, STE20, ERG11, SLT2, MSC7, NCP1, INM1, PTC7, NMD2, IRE1, LRP1, PAL2, GEP4, KIC1, SBE22, YHR112C, ORC6, SET1, FUR1, ARP1,
SPL2, YHR138C, YHR139C-A, YHR140W, LIN1, DNA2, ATG7, FMO1, OYE2, BAT1, CRG1, YHR214W, IMD2, IMA3, CSS1, YIL165C, NIT1, SUC2, POT1, ESL1, MCM10, SLN1, RRT14, SIM1, POG1,
QDR2, RPI1, PRM5, HIS5, SDP1, HOS4, COX5B, FMC1, FYV10, BMT5, LYS12, YIL092W, UTP25, SER33, YIL067C, SYG1, PIG2, EMA17, EMC5, PDR11, STS1, MET28, FLO11, YIR020C, INA22,
MND2, DAL2, NRE1, YPS6, IMA5, HXT8, YJL213W, LAA1, YJL206C, PRP21, ACO2, ELO1, RPS14B, MNN5, CPS1, TOH1, HSP150, CIS3, SNA3, ROQ1, AIM23, TRK1, SPT10, PAM16, GSM1,
GSH1, CHS6, TPH3, CCT3, MAD3, VTC4, MPP10, MET3, CPR7, RAD26, SSC1, OSM1, CDC8, MNN14, NTA1, YAE1, RFC2, BNA2, FIP1, YUH1, AIM25, CPA2, TDA4, VPS70, EFM3,
STR2, MET5, PGU1, YJR154W, AAD10, MPH3, COS5, YKL222C, MCH2, URA1, EAP1, MNN4, PEX1, PXA2, ASH1, FAS1, COY1, STE3, ZRT3, SNU114, PIR3, RCN1, RCI50, RMA1, YPK1,
OAC1, UTP11, CWP2, MIF2, SMY1, PSG1, OSI1, YKL069W, YNK1, MSN4, CSE4, DCW1, PRI2, MMO1, PHD1, YKL033W-A, MAE1, TCD2, UFD4, MET14, ALY1, NTR2, RQT4, RPC37, GCN3,
DID2, GAP1, UTH1, SHB17, UIP5, MRS4, KTR2, LAS1, CCP1, MET1, DRE2, SIS2, YKR075C, VPS501, DAD2, HBS1, PRP16, SRL3, ESL2, SIR1, MHT1, MMP1, HSU1, YLL056C, YCT1,
YLL054C, FRE6, ENT4, PRP19, RIX7, IRC19, GPI13, TPO1, HSP104, SSA2, HIF1, SPA2, KNS1, BPT1, YEH1, SFI1, PAM18, TEN1, YLR012C, BRE2, YEH2, IRC25, SDO1, IZH3, SMF3,
